Pathway figure: Human Breast Cancer Tissues Contain Abundant Phosphatidylcholine(36∶1) with High Stearoyl-CoA Desaturase-1 Expression
Paper: Human Breast Cancer Tissues Contain Abundant Phosphatidylcholine(36∶1) with High Stearoyl-CoA Desaturase-1 Expression. Yoshimi Ide, et al. PLoS One. 2013;8(4):e61204. PMC3629004, F1
Possible Homo sapiens genes, matched automatically to the figure's text: SCD, PCSK7, LPCAT3, LPCAT1, MBOAT2

Caption: Endogenously synthesized mono-unsaturated fatty acids (MUFAs) are converted from saturated fatty acids (SFA) by the catalyzing effect of stearoyl-CoA desaturase-1 (SCD1). A MUFA is added to a lyso-phosphatidylcholine (LPC) through lysophosphatidylcholine acyltransferase (LPCAT) to produce a phosphatidylcholine (PC) that contains MUFA (MUFA-PC). A MUFA-PC is degraded to a LPC and a MUFA by phospholipase A1 (PLA1) and PLA2.
